dinoflagellate luciferase
EC 1.13.12.18
Class: Oxidoreductases > Acting on single donors with incorporation of molecular oxygen (oxygenases) > With incorporation of one atom of oxygen (internal monooxygenases or internal mixed-function oxidases)
Systematic name: dinoflagellate-luciferin:oxygen 132-oxidoreductase
Also called: (dinoflagellate luciferin) luciferase; Gonyaulax luciferase

## Reaction
  dinoflagellate luciferin + O2 = oxidized dinoflagellate luciferin + H2O + hnu

## Reactions in KEGG
  Dinoflagellate luciferin + Oxygen <=> Oxidized dinoflagellate luciferin + H2O + hn (R09571)

## Substrates
  dinoflagellate luciferin; O2

## Products
  oxidized dinoflagellate luciferin; H2O; hnu

## Comment
  A luciferase from dinoflagellates such as Gonyaulax polyedra, Lingulodinium polyedrum, Noctiluca scintillans, and Pyrocystis lunula. It is a single protein with three luciferase domains. The luciferin is strongly bound by a luciferin binding protein above a pH of 7.

## Orthologs
  dinoflagellate luciferase (K22500)

## History
  EC 1.13.12.18 created 2011

## References
  Dunlap JC and Hastings JW. The biological clock in Gonyaulax controls luciferase activity by regulating turnover. J Biol Chem 256:10509-18 (1981) PMID:7197271
  Morse D et al. Role of a luciferin-binding protein in the circadian bioluminescent reaction of Gonyaulax polyedra. J Biol Chem 264:11822-6 (1989) PMID:2745419
  Bae YM and Hastings JW. Cloning, sequencing and expression of dinoflagellate luciferase DNA from a marine alga, Gonyaulax polyedra. Biochim Biophys Acta 1219:449-56 (1994) PMID:7918642
  Li L. Gonyaulax luciferase: gene structure, protein expression, and purification from recombinant sources. Methods Enzymol 305:249-58 (2000) PMID:10812605
  Morse D and Mittag M. Dinoflagellate luciferin-binding protein. Methods Enzymol 305:258-76 (2000) PMID:10812606
  Schultz LW et al. Crystal structure of a pH-regulated luciferase catalyzing the bioluminescent oxidation of an open tetrapyrrole. Proc Natl Acad Sci U S A 102:1378-83 (2005) PMID:15665092
